# Axin-GSK-3-alpha complex
Organism: Rattus norvegicus
Source: CORUM 5.0

Subunits:
- Axin1
- Gsk3a